aspartate and asparagine metabolism (BRENDA pathway; reactions matched in BKMS-react)

- asparagine synthase (glutamine-hydrolysing) (EC 6.3.5.4) [Homo sapiens ASNS; Mus musculus Asns; Saccharomyces cerevisiae S288C ASN1, ASN2; Escherichia coli K-12 asnB; Arabidopsis thaliana ASN1, ASN2, ASN3; Bacillus subtilis subsp. subtilis str. 168 asnB, asnH, asnO]: ATP + L-aspartate + L-glutamine + H2O = AMP + diphosphate + L-asparagine + L-glutamate
   note: two-step reaction (see R00256+R00483); natural substrates
   ids: KEGG R00578; MetaCyc ASNSYNB-RXN; BRENDA BR151
- aspartate transaminase (EC 2.6.1.1) [Homo sapiens GOT1L1, GOT1, GOT2; Mus musculus Got1l1, Got1, Got2; Saccharomyces cerevisiae S288C AAT2, AAT1; Escherichia coli K-12 aspC; Arabidopsis thaliana ASP1, ASP2, ASP3, ASP4, ASP5, PAT; Bacillus subtilis subsp. subtilis str. 168 aspB, yhdR]; 4-aminobutyrate-2-oxoglutarate transaminase (EC 2.6.1.19) [Homo sapiens ABAT; Mus musculus Abat; Saccharomyces cerevisiae S288C UGA1; Escherichia coli K-12 gabT, puuE; Bacillus subtilis subsp. subtilis str. 168 gabT]; alanine transaminase (EC 2.6.1.2) [Homo sapiens GPT, GPT2; Mus musculus Gpt, Gpt2; Saccharomyces cerevisiae S288C ALT1; Escherichia coli K-12 alaA, alaC; Arabidopsis thaliana ALAAT1, ALAAT2, GGAT1, GGAT2]; 2-aminoadipate transaminase (EC 2.6.1.39) [Homo sapiens AADAT; Mus musculus Aadat; Saccharomyces cerevisiae S288C ARO8]; branched-chain-amino-acid transaminase (EC 2.6.1.42) [Homo sapiens BCAT1, BCAT2; Mus musculus Bcat1, Bcat2; Saccharomyces cerevisiae S288C BAT1, BAT2; Escherichia coli K-12 ilvE; Arabidopsis thaliana BCAT1, BCAT2, BCAT3, BCAT5, BCAT6; Bacillus subtilis subsp. subtilis str. 168 ilvE, ilvK]; tyrosine transaminase (EC 2.6.1.5) [Homo sapiens TAT; Mus musculus Tat; Arabidopsis thaliana ISS1, TAT]; aromatic-amino-acid transaminase (EC 2.6.1.57) [Saccharomyces cerevisiae S288C ARO8, ARO9; Escherichia coli K-12 tyrB]; cysteine-conjugate transaminase (EC 2.6.1.75); aspartate-prephenate aminotransferase (EC 2.6.1.78) [Arabidopsis thaliana PAT]; glutamate-prephenate aminotransferase (EC 2.6.1.79) [Arabidopsis thaliana PAT]: L-aspartate + 2-oxoglutarate = oxaloacetate + L-glutamate
   note: natural substrates
   ids: KEGG R00355; MetaCyc ASPAMINOTRANS-RXN,RXN-13697; SABIO-RK 825; BRENDA BR47671,BS377429
- aspartate-tRNA ligase (EC 6.1.1.12) [Homo sapiens DARS1, DARS2; Mus musculus Dars1, Dars2; Saccharomyces cerevisiae S288C DPS1, MSD1; Escherichia coli K-12 aspS; Arabidopsis thaliana At4g26870, IBI1, At4g33760]; asparagine-tRNA ligase (EC 6.1.1.22) [Homo sapiens NARS1, NARS2; Mus musculus Nars1, Nars2; Saccharomyces cerevisiae S288C DED81, SLM5; Escherichia coli K-12 asnS; Arabidopsis thaliana SYNC1, SYNC2, SYNC3, SYNO; Bacillus subtilis subsp. subtilis str. 168 asnS]: ATP + L-asparagine + tRNAAsn = AMP + diphosphate + L-asparaginyl-tRNAAsn
   note: natural substrates, nucleotide
   ids: KEGG R03648; BRENDA BR53
- asparagine-oxo-acid transaminase (EC 2.6.1.14): L-asparagine + a 2-oxo carboxylate = 2-oxosuccinamate + an amino acid
   note: natural substrates, generic
   ids: BRENDA BR47456
- aspartate-tRNA ligase (EC 6.1.1.12) [Homo sapiens DARS1, DARS2; Mus musculus Dars1, Dars2; Saccharomyces cerevisiae S288C DPS1, MSD1; Escherichia coli K-12 aspS; Arabidopsis thaliana At4g26870, IBI1, At4g33760]; aspartate-tRNAAsn ligase (EC 6.1.1.23) [Bacillus subtilis subsp. subtilis str. 168 aspS]; ergosteryl-3beta-O-L-aspartate synthase (EC 2.3.2.B17): ATP + L-aspartate + tRNAAsx = AMP + diphosphate + L-aspartyl-tRNAAsx
   note: natural substrates, nucleotide
   ids: BRENDA BR40509
- tryptophanyl aminopeptidase (EC 3.4.11.17); beta-aspartyl-peptidase (EC 3.4.19.5) [Homo sapiens ASRGL1; Mus musculus Asrgl1; Escherichia coli K-12 iaaA; Arabidopsis thaliana At5g61540, At5g08100, At3g16150]; asparaginase (EC 3.5.1.1) [Homo sapiens ASRGL1, ASPG; Mus musculus Asrgl1, Aspg; Saccharomyces cerevisiae S288C ASP3-1, ASP3-2, ASP3-3, ASP3-4, ASP1; Escherichia coli K-12 ansA, ansB; Bacillus subtilis subsp. subtilis str. 168 ansA, ansZ]; aryl-acylamidase (EC 3.5.1.13); glutaminase (EC 3.5.1.2) [Homo sapiens ASNS, QRSL1, GLS, GLS2, CAD; Mus musculus Asns, Qrsl1, Gls, Gls2, Cad; Saccharomyces cerevisiae S288C HER2, HIS7, URA2, SNO1, SNO2, SNO3; Escherichia coli K-12 glsA1, glsA2, hisH; Arabidopsis thaliana GATA, HISN4, PDX2; Bacillus subtilis subsp. subtilis str. 168 gatA, glsA1, glsA2, hisH, pdxT, purQ]; N4-(beta-N-acetylglucosaminyl)-L-asparaginase (EC 3.5.1.26) [Homo sapiens AGA; Mus musculus Aga]; omega-amidase (EC 3.5.1.3) [Homo sapiens NIT2; Mus musculus Nit2; Saccharomyces cerevisiae S288C NIT3; Escherichia coli K-12 yafV; Arabidopsis thaliana NLP3]; glutamin-(asparagin-)ase (EC 3.5.1.38); cyanoalanine nitrilase (EC 3.5.5.4) [Arabidopsis thaliana NIT4]: L-asparagine + H2O = L-aspartate + NH3
   note: natural substrates
   ids: KEGG R00485; MetaCyc ASPARAGHYD-RXN; SABIO-RK 917; BRENDA BR22679
- omega-amidase (EC 3.5.1.3) [Homo sapiens NIT2; Mus musculus Nit2; Saccharomyces cerevisiae S288C NIT3; Escherichia coli K-12 yafV; Arabidopsis thaliana NLP3]: 2-oxosuccinamate + H2O = 2-oxosuccinate + NH3
   note: natural substrates
   ids: KEGG R00348; MetaCyc RXN-6562; SABIO-RK 822; BRENDA BS189843
- no enzyme assigned; aspartate-ammonia ligase (EC 6.3.1.1) [Escherichia coli K-12 asnA]; asparagine synthase (glutamine-hydrolysing) (EC 6.3.5.4) [Homo sapiens ASNS; Mus musculus Asns; Saccharomyces cerevisiae S288C ASN1, ASN2; Escherichia coli K-12 asnB; Arabidopsis thaliana ASN1, ASN2, ASN3; Bacillus subtilis subsp. subtilis str. 168 asnB, asnH, asnO]: ATP + L-aspartate + NH3 = AMP + diphosphate + L-asparagine
   note: second step of multi-step reaction (ec 6.3.5.4, see R00578, R00256+R00483); natural substrates, multi-step reaction
   ids: KEGG R00483; MetaCyc ASNSYNA-RXN,RXN-22734; BRENDA BR93
Gene names in square brackets are Swiss-Prot proteins with that EC number.